isopentenyl-diphosphate Delta3-Delta2-isomerase
KEGG reaction R01123

Equation:
Isopentenyl diphosphate <=> Dimethylallyl diphosphate

Compounds:
  Isopentenyl diphosphate (C00129, C5H12O7P2)
  Dimethylallyl diphosphate (C00235, C5H12O7P2)

Substrate-product pairs:
  Isopentenyl diphosphate / Dimethylallyl diphosphate (RC00455)

Pathways:
  Terpenoid backbone biosynthesis (map00900)
  Metabolic pathways (map01100)
  Biosynthesis of secondary metabolites (map01110)

Modules:
  C5 isoprenoid biosynthesis, mevalonate pathway (M00095)
  C5 isoprenoid biosynthesis, non-mevalonate pathway (M00096)
  C10-C20 isoprenoid biosynthesis, bacteria (M00364)
  C10-C20 isoprenoid biosynthesis, archaea (M00365)
  C10-C20 isoprenoid biosynthesis, plants (M00366)
  C10-C20 isoprenoid biosynthesis, non-plant eukaryotes (M00367)
  C5 isoprenoid biosynthesis, mevalonate pathway, archaea (M00849)

Enzymes:
  isopentenyl-diphosphate Delta-isomerase (EC 5.3.3.2)

Orthologs:
  isopentenyl-diphosphate Delta-isomerase (idi, IDI, K01823): human IDI1, IDI2; budding yeast IDI1; Arabidopsis IPP2, IPP1; E. coli idi

Cross-references:
  RHEA: 23287
